folpet
Cricetulus griseus, Comparative Toxicogenomics Database, MeSH C005020

Folpet results in increased mutagenesis of gene:
- HPRT1 (PMID 7274179)

Interactions in context:
- [folpet results in increased mutagenesis of HPRT1 gene] which results in decreased susceptibility to Thioguanine (PMID 7274179)
